Organism: Hahella chejuensis KCTC 2396
Source: RegPrecise 3
Regulator type: Transcription factor
Regulation mode: repressor
Size: 4 genes in 4 operons
Method: comparative genomics reconstruction; positions are relative to the first gene's start codon

Regulated operons:
Operon COG1409
  Sites: AATCTGGTTCGTACCAGTAG at -275 (score 5); ATCTTGGTCCGAACCAGATG at -196 (score 4.6)
  COG1409 (HCH_00466): Predicted phosphohydrolase
Operon phnR1
  Sites: CATCTGGTTCGGACCAAGAT at -188 (score 4.9); CTACTGGTACGAACCAGATT at -109 (score 4.9)
  phnR1 (HCH_00465): 2-aminoethylphosphonate uptake and metabolism regulator, GntR family
Operon phnR2
  Site: TTTTTGGAATAGACCAGAAG at -28 (score 5.4)
  phnR2 (HCH_03089): 2-aminoethylphosphonate uptake and metabolism regulator, GntR family
Operon phnS2
  Site: CTTCTGGTATAGACCAGAAG at -51 (score 6.3)
  phnS2 (HCH_03088): 2-aminoethylphosphonate ABC transporter, periplasmic binding component

Regulon: PhnR regulon
Biological process: Phosphonate utilization; 2-aminoethylphosphonate utilization
Regulator family: GntR/Others
Regulator locus tag: HCH_00465, HCH_03089
Regulog: PhnR - Oceanospirillales/Alteromonadales
